O1a-O2a:*-S4a:C8y-C8y
KEGG reaction class RC00128 (atom-type changes at the reaction centre, the different atoms and the matched atoms)

[Substrate-product pairs]
Quercetin 3-sulfate / Quercetin 3,4'-bissulfate
Protein tyrosine / Protein tyrosine-O-sulfate
Aryl sulfate / Phenol
Estrone / Estrone 3-sulfate
Estradiol-17beta / Estradiol-17beta 3-sulfate
1-Hydroxypyrene / 1-Pyrenylsulfate
Quercetin 3,3'-bissulfate / Quercetin 3,3',7-trissulfate
2-Methoxyestrone / 2-Methoxyestrone 3-sulfate
Phenolic steroid / Steroid O-sulfate
Quercetin / Quercetin 3-sulfate
A47934 / Desulfo-A47934
2-Methoxy-17beta-estradiol / 2-Methoxyestradiol-17beta 3-sulfate
Quercetin 3,4'-bissulfate / Quercetin 3,4',7-trissulfate
L-Tyrosine methyl ester / L-Tyrosine methyl ester 4-sulfate
Quercetin 3-sulfate / Quercetin 3,3'-bissulfate

[Reactions]
3'-Phosphoadenylyl sulfate + Quercetin 3-sulfate <=> Adenosine 3',5'-bisphosphate + Quercetin 3,4'-bissulfate (R02633)
3'-Phosphoadenylyl sulfate + Protein tyrosine <=> Adenosine 3',5'-bisphosphate + Protein tyrosine-O-sulfate (R02586)
Aryl sulfate + H2O <=> Phenol + Sulfate (R01243)
Estrone 3-sulfate + H2O <=> Sulfate + Estrone (R03980)
3'-Phosphoadenylyl sulfate + Estradiol-17beta <=> Adenosine 3',5'-bisphosphate + Estradiol-17beta 3-sulfate (R00535)
1-Hydroxypyrene <=> 1-Pyrenylsulfate (R09181)
3'-Phosphoadenylyl sulfate + Phenol <=> Adenosine 3',5'-bisphosphate + Aryl sulfate (R01242)
Aryl sulfate + Phenol <=> Phenol + Aryl sulfate (R02996)
3'-Phosphoadenylyl sulfate + Quercetin 3,3'-bissulfate <=> Adenosine 3',5'-bisphosphate + Quercetin 3,3',7-trissulfate (R03289)
3'-Phosphoadenylyl sulfate + Estrone <=> Adenosine 3',5'-bisphosphate + Estrone 3-sulfate (R02350)
3'-Phosphoadenylyl sulfate + 2-Methoxyestrone <=> Adenosine 3',5'-bisphosphate + 2-Methoxyestrone 3-sulfate (R00536)
3'-Phosphoadenylyl sulfate + Phenolic steroid <=> Adenosine 3',5'-bisphosphate + Steroid O-sulfate (R03946)
3'-Phosphoadenylyl sulfate + Quercetin <=> Adenosine 3',5'-bisphosphate + Quercetin 3-sulfate (R02159)
3'-Phosphoadenylyl sulfate + Desulfo-A47934 <=> Adenosine 3',5'-bisphosphate + A47934 (R10655)
3'-Phosphoadenylyl sulfate + 2-Methoxy-17beta-estradiol <=> Adenosine 3',5'-bisphosphate + 2-Methoxyestradiol-17beta 3-sulfate (R00537)
Quercetin 3,4'-bissulfate + 3'-Phosphoadenylyl sulfate <=> Quercetin 3,4',7-trissulfate + Adenosine 3',5'-bisphosphate (R06809)
3'-Phosphoadenylyl sulfate + L-Tyrosine methyl ester <=> Adenosine 3',5'-bisphosphate + L-Tyrosine methyl ester 4-sulfate (R04213)
3'-Phosphoadenylyl sulfate + Quercetin 3-sulfate <=> Adenosine 3',5'-bisphosphate + Quercetin 3,3'-bissulfate (R02632)

[Pathways]
Steroid hormone biosynthesis (rn00140)
Polycyclic aromatic hydrocarbon degradation (rn00624)
Flavone and flavonol biosynthesis (rn00944)
Metabolic pathways (rn01100)
Microbial metabolism in diverse environments (rn01120)

[Orthologs]
aryl sulfotransferase [EC:2.8.2.1] (K01014)
estrone sulfotransferase [EC:2.8.2.4] (K01016)
flavonol 3-sulfotransferase [EC:2.8.2.25] (K13270)
flavonol 4'-sulfotransferase [EC:2.8.2.27] (K13271)
